Ortholog: DNA replication licensing factor, required for pre-replication complex assembly
KEGG ortholog K12414
Symbol: TAH11

Pathways:
  Cell cycle - yeast (map04111)
  Meiosis - yeast (map04113)

Genes in model organisms:
  Saccharomyces cerevisiae (budding yeast): TAH11

References:
  Devault A et al. Identification of Tah11/Sid2 as the ortholog of the replication licensing factor Cdt1 in Saccharomyces cerevisiae. Curr Biol 12:689-94 (2002) doi:10.1016/S0960-9822(02)00768-6
